Phortress
Homo sapiens, Comparative Toxicogenomics Database, MeSH C492651

Phortress results in increased expression of mRNA:
- CYP1A1 (PMID 15377855)

Phortress results in increased expression of protein:
- CYP1A1 (PMID 15355884)
